EC 2.7.11.21: polo kinase (BRENDA) (part 3 of 15)

Natural substrates and products (continued):
- ATP + PBIP1 -> ADP + phosphorylated PBIP1; Homo sapiens [Lera 2016]
- ATP + PBIP1 -> ADP + phosphorylated PBIP1 (Plk1 efficiently phosphorylates and binds to the Thr78 motif of PBIP1 through a self-priming and binding mechanism); Homo sapiens [Park 2015]
- ATP + PBIP1 -> ADP + phosphorylated PBIP1 (phosphorylation on Thr78 by Plk1); Homo sapiens [Berg 2016]
- ATP + Pin1 -> ADP + phosphorylated Pin1 (Plk1-mediated phosphorylation at Ser65 stabilizes Pin1 by inhibiting its ubiquitination in cells); Homo sapiens [Eckerdt 2005]
- ATP + protein -> ADP + phosphoprotein; Homo sapiens, Mus musculus, Danio rerio, Mammalia, Caenorhabditis elegans, Saccharomyces cerevisiae, Drosophila melanogaster [Kothe 2007, Dai 2007, Lenart 2007, Yuan 2007, Zhang 2007, Brennan 2007, Garcia-Alvarez 2007, Elling 2008a, Elling 2008b, Hanan 2008, Fucini 2008, Cheung 2008, Nishi 2008, Park 2008, Archambault 2008, Higashimoto 2008, Chi 2008, Lu 2008, Crasta 2008, Tamura 2009, Liu 2008, Xiang 2007, Nakashima 2008]
- ATP + Rom2 -> ADP + phosphorylated Rom2 (bound by the polo-box domain of Cdc5); Saccharomyces cerevisiae [Yoshida 2006]
- ATP + SCFFbw7 ubiquitin ligase -> ADP + phosphorylated SCFFbw7 ubiquitin ligase; Homo sapiens [Xiao 2016]
- ATP + TRF1 -> ADP + phosphorylated TRF1 (the cell-cycle-dependent TRF1 recruitment to telomere chromatin is regulated by the enzyme, TRF1 binds the telomere via the telomeric repeats, process overview); Xenopus laevis [Nishiyama 2006a]
- ATP + Tus1 -> ADP + phosphorylated Tus1 (bound by the polo-box domain of Cdc5); Saccharomyces cerevisiae [Yoshida 2006]

Substrates and products:
- Plk1 interacts with the 20S and the 26S proteasomes, Plk3 interacts with DNA polymerase delta and Plk1 with the Golgi specific protein GRASP65; Homo sapiens [Xie 2005]
- autophosphorylation of wild-type full-length enzyme and isolated kinase domain; Drosophila melanogaster [Klebba 2015]
- consensus substrate sequences for PLK2; Homo sapiens [Johnson 2007]
- consensus substrate sequences for PLK3; Homo sapiens [Johnson 2007]
- consensus substrate sequences for PLK4; Homo sapiens [Johnson 2007]
- determination of enzyme consensus sequence; Homo sapiens [Nakajima 2003]
- expanded consensus substrate sequence for PLK1; Homo sapiens [Johnson 2007]
- no activity against myelin basic protein or histone H1; Trypanosoma brucei [Hammarton 2007]
- no phosphorylation of histone H1; Homo sapiens [Ouyang 1997]
- polo-box domain of polo-like kinase 2, residues 451-685, PBD2 binds phosphopeptides containing a SerpSer/pThr motif; Homo sapiens [Shan 2015]
- the enzyme can be successfully encapsulated in PLGA nanoparticles. The encapsulated enzyme remains bioactive and can phosphorylate intracellular alpha-synuclein at Ser-129 of SH-SY5Y cells; Homo sapiens [Rodriguez-Nogales 2016]
- the enzyme interacts with DNA polymerase delta; Schizosaccharomyces pombe [Xie 2005]
- the enzyme interacts with diverse proteins via its poloboxes, overview; Schizosaccharomyces pombe [Reynolds 2003]
- the protein phosphatase 1 is no substrate of Plk1; Homo sapiens [Zhang 2005]
- ATP + 3F3/2 kinase -> ADP + phosphorylated 3F3/2 kinase (purified recombinant Plk1 or M phase cell extract, phosphoepitope mapping reveals that the 3F3/2 kinase phosphoepitope overlaps the enzyme consensus phosphorylation seqence, overview); Homo sapiens, Xenopus laevis [Ahonen 2005]
- ATP + 53BP1 -> ADP + phosphorylated 53BP1 (53BP1 is phosphorylated by Plk1 in its C-terminal domain at Ser1618 in the UDR domain); Homo sapiens [Benada 2015]
- ATP + 5FAM-RALMEASFADQAR-NH2 -> ADP + phosphorylated 5FAM-RALMEASFADQAR-NH2 (substrate peptide, based on human Cdc25C, used in biochemical activity assay); Danio rerio [Elling 2008b]
- ATP + 85kDa microtubule-associated protein -> ADP + phosphorylated 85kDa microtubule-associated protein; Drosophila melanogaster [Glover 2005]
- ATP + abnormal spindle pole protein -> ADP + phosphorylated abnormal spindle pole protein; Drosophila melanogaster [Glover 2005]
- ATP + alpha-casein -> ADP + phosphorylated alpha-casein; Homo sapiens, Trypanosoma brucei [Ruan 2004, Hammarton 2007]
- ATP + alpha-casein -> ADP + phosphorylated alpha-casein (high activity of wild-type enzyme); Homo sapiens [Warnke 2004]
- ATP + alpha-synuclein -> ADP + phosphorylated alpha-synuclein (the enzyme phosphorylates alpha-synuclein at Ser-129); Homo sapiens [Rodriguez-Nogales 2016]
- ATP + Ame1 -> ADP + phosphorylated Ame1; Saccharomyces cerevisiae [Olafsson 2020]
- ATP + amyloid precursor protein -> ADP + phosphorylated amyloid precursor protein (polo-like kinase 2 directly binds and phosphorylates threonine-668 and serine-675 of amyloid precursor protein in vitro); Homo sapiens [Lee 2017]
- ATP + Asterless protein -> ADP + phosphorylated Asterless protein (isoform Plk4 phosphorylates the N-terminal domain of Asterless protein); Drosophila melanogaster [Boese 2018]
- ATP + Bcl-xL -> ADP + phosphorylated Bcl-xL; Homo sapiens [Tamura 2009]
- ATP + Bem3 -> ADP + phosphorylated Bem3 (bound by the polo-box domain of Cdc5); Saccharomyces cerevisiae [Yoshida 2006]
- ATP + beta-casein -> ADP + phosphorylated beta-casein; Trypanosoma brucei [Hammarton 2007]
- ATP + bovine serum albumin -> ADP + phosphorylated bovine serum albumin (very weak phosphorylation); Saccharomyces cerevisiae [Chauhan 2019]
- ATP + Brd4 -> ADP + phosphorylated Brd4 (the E2 binding domain of Brd4 is phosphorylated by Plk1 in vitro); Homo sapiens [Wang 2009]
- ATP + BubR1 -> ADP + phosphorylated BubR1 (BubR1 interacts with Plk1 during prometaphase, binds to the C-terminal, complete polo-box domain of Plk1); Homo sapiens [Matsumura 2007]
- ATP + BubR1 -> ADP + phosphorylated BubR1 (Plk1 is responsible for the hyperphosphorylation of BubR1 during prometaphase); Mus musculus [Matsumura 2007]
- ATP + BubR1 -> ADP + phosphorylated BubR1 (Plk1-BubR1 interaction is mediated by polo-box domain binding to pT620 of BubR1. S676 is a Plk1-specific phosphorylation site, site is phosphorylated during prometaphase, but dephosphorylated at metaphase upon establishment of tension between sister chromatids. Phosphorylation is not required for spindle checkpoint function but instead is important for the stability of kinetochore-microtubule interactions, timely mitotic progression, and chromosome alignment onto the metaphase plate); Homo sapiens [Elowe 2007]
- ATP + casein -> ADP + a phosphorylated casein (activity assay); Trypanosoma brucei [Li 2010]
- ATP + casein -> ADP + phosphocasein; Saccharomyces cerevisiae [Kitada 1993]
- ATP + casein -> ADP + phosphocasein (substrate in biochemical activity assay); Homo sapiens, Danio rerio [Elling 2008a]
- ATP + casein -> ADP + phosphorylated casein; Homo sapiens, Mus musculus, Saccharomyces cerevisiae [Ouyang 1997, Zhang 2005, Zhang 2007, Burkard 2007, Crasta 2008]
- ATP + casein -> ADP + phosphorylated casein (best in vitro substrate); Saccharomyces cerevisiae [Chauhan 2019]
- ATP + Cdc14A -> ADP + phosphorylated Cdc14A; Homo sapiens [Yuan 2007]
- ATP + Cdc25 -> ADP + phosphorylated Cdc25; Mus musculus, Drosophila melanogaster [Lu 2008, Xiang 2007]
- ATP + Cdc25A -> ADP + phosphorylated Cdc25A; Homo sapiens [Zimmerman 2007]
- ATP + Cdc25C -> ADP + phosphorylated Cdc25; Homo sapiens [Garcia-Alvarez 2007]
- ATP + Cdc25C -> ADP + phosphorylated Cdc25C; Homo sapiens, Caenorhabditis elegans [Garcia-Alvarez 2006, Kothe 2007, Lenart 2007, Nishi 2008, Chen 2015, Pintard 2018]
- ATP + Cdc25C -> ADP + phosphorylated Cdc25C (Plk3 activity in vitro, phosphorylation by Plk1 on Ser198); Homo sapiens [Xie 2005]
- ATP + Cdc25C -> ADP + phosphorylated Cdc25C (preferentially phosphorylates Ser 198 and 191); Homo sapiens [Johnson 2007]
- ATP + Cdc25C -> ADP + phosphorylated Cdc25C (substrate in activity assay); Homo sapiens [Kothe 2007]
- ATP + Cdc25C -> ADP + phosphorylated Cdc25C (the polo box domain displays a similar affinity for non-phosphorylated and phosphorylated Cdc25C target peptides, full-length Plk1 shows ca. 7fold more affinity for the phosphorylated peptide); Homo sapiens [Garcia-Alvarez 2007]
- ATP + Cdh1 -> ADP + phosphorylated Cdh1; Saccharomyces cerevisiae [Crasta 2008]
- ATP + CENP-Q -> ADP + phosphorylated CENP-Q (phosphorylation of nine CENP-Q residues Thr123, Thr135, Ser138, Ser139, Ser248, Ser249, Ser253, Ser255, and Thr256, clustered in two regions, mutation of all nine residues to Ala completely eliminated Plk1-dependent CENP-Q phosphorylation in vitro); Homo sapiens [Park 2015]
- ATP + centromeric protein PBIP1 -> ADP + phosphorylated centromeric protein PBIP1 (Plk1 phosphorylates PBIP1 at T78, GST-PBIPtide is used as in vitro substrate); Mus musculus, Homo sapiens [Park 2009]
- ATP + Chk2 -> ADP + phosphorylated Chk2 (substrate is a protein kinase, phosphorylated by Plk1 at Ser28, Thr68, and Thr26 in vitro); Homo sapiens [Tsvetkov 2003]
- ATP + cJun peptide -> ADP + phosphorylated cJun peptide (strong preference of PLK1 versus PLK2 and PLK3); Homo sapiens [Johnson 2007]
- ATP + claspin -> ADP + phosphorylated claspin (checkpoint protein, interaction and phosphorylation at Thr906 and Ser934); Xenopus laevis [Xie 2005]
- ATP + cohesin -> ADP + phosphorylated cohesin; Mus musculus [Lu 2008]
- ATP + cohesin -> ADP + phosphorylated cohesin (phosphorylation adjacent to the cleavage site of Scc1 by Cdc5); Saccharomyces cerevisiae [Xie 2005]
- ATP + CRAF protein -> ADP + phosphorylated CRAF protein; Homo sapiens [Wu 2016]
- ATP + Cse4 -> ADP + phosphorylated Cse4; Saccharomyces cerevisiae [Olafsson 2020]
- ATP + cyclin B -> ADP + phosphorylated cyclin B; Homo sapiens, Mus musculus [Garcia-Alvarez 2007, Lu 2008]
- ATP + cyclin B -> ADP + phosphorylated cyclin B (no phosphorylation of cyclin B1); Homo sapiens [Xie 2005]
- ATP + dephospho-beta-tubulin -> ADP + phosphorylated beta-tubulin; Drosophila melanogaster [Glover 2005]
- ATP + Ecm25 -> ADP + phosphorylated Ecm25 (bound by the polo-box domain of Cdc5); Saccharomyces cerevisiae [Yoshida 2006]
- ATP + Ect2 -> ADP + phosphorylated Ect2; Homo sapiens [Randall 2007]
- ATP + Emi2 -> ADP + phosphorylated Emi2 (CaMKII specifically directs Plx1 activity toward Emi2 by functioning as a priming kinase, creating a phosphoepitope on Emi2 that recruits the polo box domain of Plx1, allowing subsequent phosphorylation of Emi2s degron and its recognition by SCFbetaTrCP for ubiquitination and destruction); Xenopus laevis [Hansen 2006]
- ATP + Emi2 -> ADP + phosphorylated Emi2 (Emi2, i.e. XErp1, is a cytostatic factor); Xenopus laevis [Hansen 2006]
- ATP + Fkh2p Fkh2p is only poorly phosphorylated by Cdc5p, Fkh2p has a function in nucleating the formation of a Fkh2p-Ndd1p-Cdc5p complex on CLB2 cluster promoters, and the subsequent Cdc5p-dependent phosphorylation of Ndd1p at Ser 85; products: ADP + phosphorylated Fkh2p; Saccharomyces cerevisiae [Darieva 2006]
- ATP + gammaBD of IKKbeta -> ADP + phosphorylated gammaBD of IKKbeta (Plk1 phosphorylates serines 733, 740 and 750 in the IKKgammaNEMO-binding domain, gammaBD, of IKKbeta); Homo sapiens [Higashimoto 2008]
- ATP + Hice1 subunit of Augmin complex -> ADP + phosphorylated Hice1 subunit of Augmin complex; Homo sapiens [Johmura 2011]
- ATP + histone H1 -> ADP + phosphorylated histone H1 (substrate used in kinase assay); Homo sapiens, Saccharomyces cerevisiae [Garcia-Alvarez 2007, Crasta 2008]
- ATP + histone H1 kinase -> ADP + phosphorylated histone H1 kinase (activation); Schizosaccharomyces pombe [MacIver 2003]
- ATP + HsCdc14A -> ADP + phosphorylated HsCdc14A (HsCdc14A binds to PLK1 via its C-terminus, phosphorylation partially releases the auto-inhibition of HsCdc14A, PLK1-mediated phospho-regulation promotes HsCdc14A phosphatase activity); Homo sapiens [Yuan 2007]
- ATP + kinesin-like protein 2 -> ADP + phosphorylated kinesin-like protein 2 (Plk1); Homo sapiens [Xie 2005]
- ATP + Mad1 -> ADP + phosphorylated Mad1 (the results suggest that Plk1 is influential of Mad1 phosphorylation, Mad1, mitotic arrest deficiency protein 1); Homo sapiens [Chi 2008]
- ATP + Mad3 -> ADP + phosphorylated Mad3; Saccharomyces cerevisiae [Olafsson 2020]
- ATP + Mad3 -> ADP + phosphorylated Mad3 (recombinant HA-tagged wild-type and mutant Mad3 substrate proteins, the activity with mutants in which phorylation site Ser is replaced by Ala is highly reduced, Mad3 is a homologue to the human BubR1 protein); Saccharomyces cerevisiae [Rancati 2005]
- ATP + MEI-S332 protein -> ADP + phosphorylated MEI-S332 protein (enzyme requires residues T331 and possibly in combination with S234 for activity, no activity with MEI-S332 protein mutants T331A and S234A/T331A); Xenopus laevis [Clarke 2005]
- ATP + MEI-S332 protein -> ADP + phosphorylated MEI-S332 protein (enzyme requires residues T331 and possibly in combination with S234 for activity, no activity with MEI-S332 protein mutants T331A and S234A/T331A in S2 cells); Drosophila melanogaster [Clarke 2005]
- ATP + MEX-5 -> ADP + phosphorylated MEX-5; Homo sapiens [Nishi 2008]
- ATP + Mid1p -> ADP + phosphorylated Mid1p; Schizosaccharomyces pombe [Xie 2005]
- ATP + mitotic centromere-associated kinesin -> ADP + phosphorylated mitotic centromere-associated kinesin (i.e. MCAK, residue S621 in MCAK is the major phosphorylation site of Plk1, residues S632/S633 are also phoshorylated by Plk1); Homo sapiens [Ritter 2016]
- ATP + Mtw1 -> ADP + phosphorylated Mtw1; Saccharomyces cerevisiae [Olafsson 2020]
- ATP + myelin basic protein -> ADP + phosphorylated myelin basic protein (very weak phosphorylation); Saccharomyces cerevisiae [Chauhan 2019]
- ATP + Myt1 -> ADP + phosphorylated Myt1; Homo sapiens, Mus musculus [Garcia-Alvarez 2007, Lu 2008]
- ATP + Myt1 -> ADP + phosphorylated Myt1 (i.e. membrane-associated tyrosine- and threonine-specific cdc2-inhibitory kinase, no activity with a Myt1 mutant in which the 4 C-terminal phosphorylation sites are mutated to alanine); Homo sapiens [Nakajima 2003]
- ATP + Ndc80 -> ADP + phosphorylated Ndc80; Saccharomyces cerevisiae [Olafsson 2020]
- ATP + Ndd1p phosphorylation of Ser 85, phosphorylation is required for the normal temporal expression of cell-cycle-regulated genes such as CLB2 and SWI5 in G2/M phase; products: ADP + phosphorylated Ndd1p; Saccharomyces cerevisiae [Darieva 2006]
- ATP + Nud1 -> ADP + phosphorylated Nud1 (Cdc5 and Cdc28 activities are required for proper phosphorylation of Nud1); Saccharomyces cerevisiae [Park 2008]
- ATP + p125 -> ADP + phosphorylated p125 (peptide fragment of DNA polymerase delta, phosphorylation at Ser60 by Plk3, wild-type and mutant GST-tagged or His6-tagged Plk3); Homo sapiens [Xie 2005]
- ATP + p53 -> ADP + phosphorylated p53 (Plk1 apparently phosphorylates other residues than Plk3); Homo sapiens [Zimmerman 2007]
- ATP + p53 -> ADP + phosphorylated p53 (Plk3 apparently phosphorylates other residues than Plk1); Homo sapiens [Zimmerman 2007]
- ATP + p53 -> ADP + phosphorylated p53 (Plk3 phosphorylates S20 in vitro, Plk1 inhibits p53 by phosphorylation); Homo sapiens [Xie 2005]
- ATP + p53 -> ADP + phosphorylated p53 (phosphorylation at Ser20); Homo sapiens [Ando 2004]
- ATP + Pin1 -> ADP + phosphorylated Pin1 (recombinant isomerase Pin1 expressed in Escherichia coli, phosphorylation at Ser65, wild-type and truncated mutant Pin1 comprising residues 1-70); Homo sapiens [Eckerdt 2005]
- ATP + Plk1 polo box 1-derived peptide -> ADP + phosphorylated Plk1 polo box 1-derived peptide (synthetic substrate); Homo sapiens [Eckerdt 2005]
- ATP + PLKtide -> ADP + phosphorylated PLKtide (substrate corresponds to the consensus sequence for positions -7 to +6 supplemented with residues from Cdc25C for positions -23 to -8. PLK1 displays greatly enhanced activity and a strong preference for the residue corresponding to Ser198 in the optimized substrate); Homo sapiens [Johnson 2007]
- ATP + PLKtide -> ADP + phosphorylated PLKtide (substrate corresponds to the consensus sequence for positions -7 to +6 supplemented with residues from Cdc25C for positions -23 to -8. PLK2 displays greatly enhanced activity and a strong preference for the residue corresponding to Ser198 in the optimized substrate); Homo sapiens [Johnson 2007]
- ATP + PLKtide -> ADP + phosphorylated PLKtide (substrate corresponds to the consensus sequence for positions -7 to +6 supplemented with residues from Cdc25C for positions -23 to -8. PLK3 displays greatly enhanced activity and a strong preference for the residue corresponding to Ser198 in the optimized substrate); Homo sapiens [Johnson 2007]
- ATP + protein MAVS -> ADP + phosphorylated protein MAVS (phosphorylation of the mitochondria-bound adapter protein MAVS, MAVS, mitochondrial antiviral signaling); Homo sapiens [Vitour 2009]
- ATP + protein p110 -> ADP + ?; Trypanosoma brucei [Yu 2012]
- ATP + Sac7 -> ADP + phosphorylated Sac7 (bound by the polo-box domain of Cdc5); Saccharomyces cerevisiae [Yoshida 2006]
- ATP + SCC1 cohesin -> ADP + phosphorylated SCC1 cohesin; Homo sapiens [Garcia-Alvarez 2007]
- ATP + Slk19 -> ADP + phosphorylated Slk19; Saccharomyces cerevisiae [Olafsson 2020]
- ATP + Slk19 -> ADP + phosphorylated Slk19 (Cdc5 and Cdc28 activities are required for proper phosphorylation of Slk19); Saccharomyces cerevisiae [Park 2008]
- ATP + Stu2 -> ADP + phosphorylated Stu2; Saccharomyces cerevisiae [Olafsson 2020]
- ATP + Stu2 -> ADP + phosphorylated Stu2 (Cdc5 and Cdc28 activities are required for proper phosphorylation of Stu2); Saccharomyces cerevisiae [Park 2008]
- ATP + SYK tyrosine kinase -> ADP + phosphorylated SYK tyrosine kinase; Homo sapiens [Uckun 2010]
- ATP + TbCentrin2 -> ADP + ?; Trypanosoma brucei [Yu 2012]
- ATP + TPSDSLIYDDGLS -> ADP + phosphorylated TPSDSLIYDDGLS; Homo sapiens [Johnson 2007]
- ATP + TRF1 -> ADP + phosphorylated TRF1 (endogenous TRF1 associated to telomeres during mitosis, phosphorylation by Plx1 in vitro); Xenopus laevis [Nishiyama 2006a]
- ATP + TRF1 -> ADP + phosphorylated TRF1 (is phosphorylated by Plx1 upon transition from interphase to M phase, and is recruited to mitotic telomere chromatin); Xenopus sp. [Nishiyama 2006b]
- ATP + viral phosphoprotein P -> ADP + phosphorylated viral phosphoprotein P (PLK1 directly phosphorylates viral phosphoprotein P of paramyxovirus in vitro); Homo sapiens [Sun 2009]
- ATP + Wee1 -> ADP + phosphorylated Wee1; Mus musculus [Lu 2008]
- the enzyme is required to form a bipolar spindle, the actin ring, and septum, can drive septum formation in G1 and G2 cells; products: (not stated); Schizosaccharomyces pombe [Ohkura 1995]

References:
[Ouyang 1997] Ouyang, B.; Pan, H.; Lu, L.; Li, J.; Stambrook, P.; Li, B.; Dai, W. Human Prk is a conserved protein serine/threonine kinase involved in regulating M phase functions (1997), J. Biol. Chem., 272, 28646-28651.
[Kitada 1993] Kitada, K.; Johnson, A.L.; Johnston, L.H.; Sugino, A. A multicopy suppressor gene of the Saccharomyces cerevisiae G1 cell cycle mutant gene dbf4 encodes a protein kinase and is identified as CDC5 (1993), Mol. Cell. Biol., 13, 4445-4457.
[Ohkura 1995] Ohkura, H.; Hagan, I.M.; Glover, D.M. The conserved Schizosaccharomyces pombe kinase plo1, required to form a bipolar spindle, the actin ring, and septum, can drive septum formation in G1 and G2 cells (1995), Genes Dev., 9, 1059-1073.
[Rancati 2005] Rancati, G.; Crispo, V.; Lucchini, G.; Piatti, S. Mad3/BubR1 phosphorylation during spindle checkpoint activation depends on both Polo and Aurora kinases in budding yeast (2005), Cell Cycle, 4, 972-980.
[Warnke 2004] Warnke, S.; Kemmler, S.; Hames, R.S.; Tsai, H.L.; Hoffmann-Rohrer, U.; Fry, A.M.; Hoffmann, I. Polo-like kinase-2 is required for centriole duplication in mammalian cells (2004), Curr. Biol., 14, 1200-1207.
[Ahonen 2005] Ahonen, L.J.; Kallio, M.J.; Daum, J.R.; Bolton, M.; Manke, I.A.; Yaffe, M.B.; Stukenberg, P.T.; Gorbsky, G.J. Polo-like kinase 1 creates the tension-sensing 3F3/2 phosphoepitope and modulates the association of spindle-checkpoint proteins at kinetochores (2005), Curr. Biol., 15, 1078-1089.
[Clarke 2005] Clarke, A.S.; Tang, T.T.; Ooi, D.L.; Orr-Weaver, T.L. POLO kinase regulates the Drosophila centromere cohesion protein MEI-S332 (2005), Dev. Cell, 8, 53-64.
[Nishiyama 2006a] Nishiyama, A.; Muraki, K.; Saito, M.; Ohsumi, K.; Kishimoto, T.; Ishikawa, F. Cell-cycle-dependent Xenopus TRF1 recruitment to telomere chromatin regulated by Polo-like kinase (2006), EMBO J., 25, 575-584.
[Ruan 2004] Ruan, Q.; Wang, Q.; Xie, S.; Fang, Y.; Darzynkiewicz, Z.; Guan, K.; Jhanwar-Uniyal, M.; Dai, W. Polo-like kinase 3 is Golgi localized and involved in regulating Golgi fragmentation during the cell cycle (2004), Exp. Cell Res., 294, 51-59.
[MacIver 2003] MacIver, F.H.; Tanaka, K.; Robertson, A.M.; Hagan, I.M. Physical and functional interactions between polo kinase and the spindle pole component Cut12 regulate mitotic commitment in S. pombe (2003), Genes Dev., 17, 1507-1523.
[Nakajima 2003] Nakajima, H.; Toyoshima-Morimoto, F.; Taniguchi, E.; Nishida, E. Identification of a consensus motif for Plk (Polo-like kinase) phosphorylation reveals Myt1 as a Plk1 substrate (2003), J. Biol. Chem., 278, 25277-25280.
[Tsvetkov 2003] Tsvetkov, L.; Xu, X.; Li, J.; Stern, D.F. Polo-like kinase 1 and Chk2 interact and co-localize to centrosomes and the midbody (2003), J. Biol. Chem., 278, 8468-8475.
[Ando 2004] Ando, K.; Ozaki, T.; Yamamoto, H.; Furuya, K.; Hosoda, M.; Hayashi, S.; Fukuzawa, M.; Nakagawara, A. Polo-like kinase 1 (Plk1) inhibits p53 function by physical interaction and phosphorylation (2004), J. Biol. Chem., 279, 25549-25561.
[Eckerdt 2005] Eckerdt, F.; Yuan, J.; Saxena, K.; Martin, B.; Kappel, S.; Lindenau, C.; Kramer, A.; Naumann, S.; Daum, S.; Fischer, G.; Dikic, I.; Kaufmann, M.; Strebhardt, K. Polo-like kinase 1-mediated phosphorylation stabilizes Pin1 by inhibiting its ubiquitination in human cells (2005), J. Biol. Chem., 280, 36575-36583.
[Zhang 2005] Zhang, W.; Fletcher, L.; Muschel, R.J. The role of polo-like kinase 1 in the inhibition of centrosome separation after ionizing radiation (2005), J. Biol. Chem., 280, 42994-42999.
[Reynolds 2003] Reynolds, N.; Ohkura, H. Polo boxes form a single functional domain that mediates interactions with multiple proteins in fission yeast polo kinase (2003), J. Cell Sci., 116, 1377-1387.
[Glover 2005] Glover, D.M. Polo kinase and progression through M phase in Drosophila: a perspective from the spindle poles (2005), Oncogene, 24, 230-237.
[Xie 2005] Xie, S.; Xie, B.; Lee, M.Y.; Dai, W. Regulation of cell cycle checkpoints by polo-like kinases (2005), Oncogene, 24, 277-286.
[Hansen 2006] Hansen, D.V.; Tung, J.J.; Jackson, P.K. CaMKII and Polo-like kinase 1 sequentially phosphorylate the cytostatic factor Emi2/XErp1 to trigger its destruction and meiotic exit (2006), Proc. Natl. Acad. Sci. USA, 103, 608-613.
[Garcia-Alvarez 2006] Garcia-Alvarez, B.; Ibanez, S.; Montoya, G. Crystallization and preliminary X-ray diffraction studies on the human Plk1 Polo-box domain in complex with an unphosphorylated and a phosphorylated target peptide from Cdc25C (2006), Acta Crystallogr. Sect. F, 62, 372-375.
[Kothe 2007] Kothe, M.; Kohls, D.; Low, S.; Coli, R.; Cheng, A.C.; Jacques, S.L.; Johnson, T.L.; Lewis, C.; Loh, C.; Nonomiya, J.; Sheils, A.L.; Verdries, K.A.; Wynn, T.A.; Kuhn, C.; Ding, Y.H. Structure of the catalytic domain of human polo-like kinase 1 (2007), Biochemistry, 46, 5960-5971.
[Johnson 2007] Johnson, E.F.; Stewart, K.D.; Woods, K.W.; Giranda, V.L.; Luo, Y. Pharmacological and functional comparison of the polo-like kinase family: insight into inhibitor and substrate specificity (2007), Biochemistry, 46, 9551-9563.
[Nishiyama 2006b] Nishiyama, A.; Ishikawa, F. Cell-cycle-dependent regulation of telomere binding proteins: roles of Polo-like kinase (2006), Cell Cycle, 5, 1403-1406.
[Zimmerman 2007] Zimmerman, W.C.; Erikson, R.L. Finding Plk3 (2007), Cell Cycle, 6, 1314-1318.
[Randall 2007] Randall, C.L.; Burkard, M.E.; Jallepalli, P.V. Polo kinase and cytokinesis initiation in Mammalian cells: harnessing the awesome power of chemical genetics (2007), Cell Cycle, 6, 1713-1717.
[Dai 2007] Dai, B.N.; Yang, Y.; Chau, Z.; Jhanwar-Uniyal, M. Polo-like kinase 1 regulates RhoA during cytokinesis exit in human cells (2007), Cell Prolif., 40, 550-557.
[Lenart 2007] Lenart, P.; Petronczki, M.; Steegmaier, M.; Di Fiore, B.; Lipp, J.J.; Hoffmann, M.; Rettig, W.J.; Kraut, N.; Peters, J.M. The small-molecule inhibitor BI 2536 reveals novel insights into mitotic roles of polo-like kinase 1 (2007), Curr. Biol., 17, 304-315.
[Elowe 2007] Elowe, S.; Huemmer, S.; Uldschmid, A.; Li, X.; Nigg, E.A. Tension-sensitive Plk1 phosphorylation on BubR1 regulates the stability of kinetochore microtubule interactions (2007), Genes Dev., 21, 2205-2219.
[Matsumura 2007] Matsumura, S.; Toyoshima, F.; Nishida, E. Polo-like kinase 1 facilitates chromosome alignment during prometaphase through BubR1 (2007), J. Biol. Chem., 282, 15217-15227.
[Yuan 2007] Yuan, K.; Hu, H.; Guo, Z.; Fu, G.; Shaw, A.P.; Hu, R.; Yao, X. Phospho-regulation of HsCdc14A By Polo-like kinase 1 is essential for mitotic progression (2007), J. Biol. Chem., 282, 27414-27423.
[Hammarton 2007] Hammarton, T.C.; Kramer, S.; Tetley, L.; Boshart, M.; Mottram, J.C. Trypanosoma brucei Polo-like kinase is essential for basal body duplication, kDNA segregation and cytokinesis (2007), Mol. Microbiol., 65, 1229-1248.
[Zhang 2007] Zhang, Z.; Su, W.H.; Feng, C.; Yu, D.H.; Cui, C.; Xu, X.Y.; Yu, B.Z. Polo-like kinase 1 may regulate G2/M transition of mouse fertilized eggs by means of inhibiting the phosphorylation of Tyr 15 of Cdc2 (2007), Mol. Reprod. Dev., 74, 1247-1254.
[Darieva 2006] Darieva, Z.; Bulmer, R.; Pic-Taylor, A.; Doris, K.S.; Geymonat, M.; Sedgwick, S.G.; Morgan, B.A.; Sharrocks, A.D. Polo kinase controls cell-cycle-dependent transcription by targeting a coactivator protein (2006), Nature, 444, 494-498.
[Brennan 2007] Brennan, I.M.; Peters, U.; Kapoor, T.M.; Straight, A.F. Polo-like kinase controls vertebrate spindle elongation and cytokinesis (2007), PLoS ONE, 2, e409.
[Garcia-Alvarez 2007] Garcia-Alvarez, B.; de Carcer, G.; Ibanez, S.; Bragado-Nilsson, E.; Montoya, G. Molecular and structural basis of polo-like kinase 1 substrate recognition: Implications in centrosomal localization (2007), Proc. Natl. Acad. Sci. USA, 104, 3107-3112.
[Burkard 2007] Burkard, M.E.; Randall, C.L.; Larochelle, S.; Zhang, C.; Shokat, K.M.; Fisher, R.P.; Jallepalli, P.V. Chemical genetics reveals the requirement for Polo-like kinase 1 activity in positioning RhoA and triggering cytokinesis in human cells (2007), Proc. Natl. Acad. Sci. USA, 104, 4383-4388.
[Yoshida 2006] Yoshida, S.; Kono, K.; Lowery, D.M.; Bartolini, S.; Yaffe, M.B.; Ohya, Y.; Pellman, D. Polo-like kinase Cdc5 controls the local activation of Rho1 to promote cytokinesis (2006), Science, 313, 108-111.
[Elling 2008a] Elling, R.A.; Fucini, R.V.; Romanowski, M.J. Structures of the wild-type and activated catalytic domains of Brachydanio rerio Polo-like kinase 1 (Plk1): changes in the active-site conformation and interactions with ligands (2008), Acta Crystallogr. Sect. D, 64, 909-918.
[Elling 2008b] Elling, R.A.; Fucini, R.V.; Hanan, E.J.; Barr, K.J.; Zhu, J.; Paulvannan, K.; Yang, W.; Romanowski, M.J. Structure of the Brachydanio rerio Polo-like kinase 1 (Plk1) catalytic domain in complex with an extended inhibitor targeting the adaptive pocket of the enzyme (2008), Acta Crystallogr. Sect. F, 64, 686-691.
[Hanan 2008] Hanan, E.J.; Fucini, R.V.; Romanowski, M.J.; Elling, R.A.; Lew, W.; Purkey, H.E.; VanderPorten, E.C.; Yang, W. Design and synthesis of 2-amino-isoxazolopyridines as Polo-like kinase inhibitors (2008), Bioorg. Med. Chem. Lett., 18, 5186-5189.
[Fucini 2008] Fucini, R.V.; Hanan, E.J.; Romanowski, M.J.; Elling, R.A.; Lew, W.; Barr, K.J.; Zhu, J.; Yoburn, J.C.; Liu, Y.; Fahr, B.T.; Fan, J.; Lu, Y.; Pham, P.; Choong, I.C.; VanderPorten, E.C.; Bui, M.; Purkey, H.E.; Evanchik, M.J.; Yang, W. Design and synthesis of 2-amino-pyrazolopyridines as Polo-like kinase 1 inhibitors (2008), Bioorg. Med. Chem. Lett., 18, 5648-5652.
[Cheung 2008] Cheung, M.; Kuntz, K.W.; Pobanz, M.; Salovich, J.M.; Wilson, B.J.; Andrews, C.W.; Shewchuk, L.M.; Epperly, A.H.; Hassler, D.F.; Leesnitzer, M.A.; Smith, J.L.; Smith, G.K.; Lansing, T.J.; Mook, R.A. Imidazo[5,1-f][1,2,4]triazin-2-amines as novel inhibitors of polo-like kinase 1 (2008), Bioorg. Med. Chem. Lett., 18, 6214-6217.
[Nishi 2008] Nishi, Y.; Rogers, E.; Robertson, S.M.; Lin, R. Polo kinases regulate C. elegans embryonic polarity via binding to DYRK2-primed MEX-5 and MEX-6 (2008), Development, 135, 687-697.
[Park 2008] Park, C.J.; Park, J.E.; Karpova, T.S.; Soung, N.K.; Yu, L.R.; Song, S.; Lee, K.H.; Xia, X.; Kang, E.; Dabanoglu, I.; Oh, D.Y.; Zhang, J.Y.; Kang, Y.H.; Wincovitch, S.; Huffaker, T.C.; Veenstra, T.D.; McNally, J.G.; Lee, K.S. Requirement for the budding yeast polo kinase Cdc5 in proper microtubule growth and dynamics (2008), Eukaryot. Cell, 7, 444-453.
[Archambault 2008] Archambault, V.; Davino, P.P.; Deery, M.J.; Lilley, K.S.; Glover, D.M. Sequestration of Polo kinase to microtubules by phosphopriming-independent binding to Map205 is relieved by phosphorylation at a CDK site in mitosis (2008), Genes Dev., 22, 2707-2720.
[Higashimoto 2008] Higashimoto, T.; Chan, N.; Lee, Y.K.; Zandi, E. Regulation of IKK by phosphorylation of gamma binding domain of Ikappa Ba kinase beta by polo-like kinase 1 (2008), J. Biol. Chem., 283, 35354-35367.
[Chi 2008] Chi, Y.H.; Haller, K.; Ward, M.D.; Semmes, O.J.; Li, Y.; Jeang, K.T. Requirements for protein phosphorylation and the kinase activity of polo-like kinase 1 (Plk1) for the kinetochore function of mitotic arrest deficiency protein 1 (Mad1) (2008), J. Biol. Chem., 283, 35834-35844.
[Lu 2008] Lu, L.Y.; Wood, J.L.; Minter-Dykhouse, K.; Ye, L.; Saunders, T.L.; Yu, X.; Chen, J. Polo-like kinase 1 is essential for early embryonic development and tumor suppression (2008), Mol. Cell. Biol., 28, 6870-6876.
[Crasta 2008] Crasta, K.; Lim, H.H.; Giddings, T.H.; Winey, M.; Surana, U. Inactivation of Cdh1 by synergistic action of Cdk1 and polo kinase is necessary for proper assembly of the mitotic spindle (2008), Nat. Cell Biol., 10, 665-675.
[Tamura 2009] Tamura, Y.; Simizu, S.; Muroi, M.; Takagi, S.; Kawatani, M.; Watanabe, N.; Osada, H. Polo-like kinase 1 phosphorylates and regulates Bcl-x(L) during pironetin-induced apoptosis (2009), Oncogene, 28, 107-116.
[Liu 2008] Liu, L.; Zhang, M.; Zou, P. Polo-like kinase 1 as a new target for non-Hodgkins lymphoma treatment (2008), Oncology, 74, 96-103.
[Xiang 2007] Xiang, Y.; Takeo, S.; Florens, L.; Hughes, S.E.; Huo, L.J.; Gilliland, W.D.; Swanson, S.K.; Teeter, K.; Schwartz, J.W.; Washburn, M.P.; Jaspersen, S.L.; Hawley, R.S. The inhibition of polo kinase by matrimony maintains G2 arrest in the meiotic cell cycle (2007), PLoS Biol., 5, e323.
[Nakashima 2008] Nakashima, A.; Maruki, Y.; Imamura, Y.; Kondo, C.; Kawamata, T.; Kawanishi, I.; Takata, H.; Matsuura, A.; Lee, K.S.; Kikkawa, U.; Ohsumi, Y.; Yonezawa, K.; Kamada, Y. The yeast Tor signaling pathway is involved in G2/M transition via polo-kinase (2008), PLoS ONE, 3, e2223.
[Uckun 2010] Uckun, F.M.; Ozer, Z.; Qazi, S.; Tuel-Ahlgren, L.; Mao, C. Polo-like-kinase 1 (PLK1) as a molecular target to overcome SYK-mediated resistance of B-lineage acute lymphoblastic leukaemia cells to oxidative stress (2010), Br. J. Haematol., 148, 714-725.
[Li 2010] Li, Z.; Umeyama, T.; Li, Z.; Wang, C.C. Polo-like kinase guides cytokinesis in Trypanosoma brucei through an indirect means (2010), Eukaryot. Cell, 9, 705-716.
[Vitour 2009] Vitour, D.; Dabo, S.; Ahmadi Pour, M.; Vilasco, M.; Vidalain, P.O.; Jacob, Y.; Mezel-Lemoine, M.; Paz, S.; Arguello, M.; Lin, R.; Tangy, F.; Hiscott, J.; Meurs, E.F. Polo-like kinase 1 (PLK1) regulates interferon (IFN) induction by MAVS (2009), J. Biol. Chem., 284, 21797-21809.
[Wang 2009] Wang, W.S.; Lee, M.S.; Tseng, C.E.; Liao, I.H.; Huang, S.P.; Lin, R.I.; Li, C. Interaction between human papillomavirus type 5 E2 and polo-like kinase 1 (2009), J. Med. Virol., 81, 536-544.
[Sun 2009] Sun, D.; Luthra, P.; Li, Z.; He, B. PLK1 down-regulates parainfluenza virus 5 gene expression (2009), PLoS Pathog., 5, e1000525.
[Park 2009] Park, J.E.; Li, L.; Park, J.; Knecht, R.; Strebhardt, K.; Yuspa, S.H.; Lee, K.S. Direct quantification of polo-like kinase 1 activity in cells and tissues using a highly sensitive and specific ELISA assay (2009), Proc. Natl. Acad. Sci. USA, 106, 1725-1730.
[Yu 2012] Yu, Z.; Liu, Y.; Li, Z. Structure-function relationship of the Polo-like kinase in Trypanosoma brucei (2012), J. Cell Sci., 125, 1519-1530.
[Johmura 2011] Johmura, Y.; Soung, N.K.; Park, J.E.; Yu, L.R.; Zhou, M.; Bang, J.K.; Kim, B.Y.; Veenstra, T.D.; Erikson, R.L.; Lee, K.S. Regulation of microtubule-based microtubule nucleation by mammalian polo-like kinase 1 (2011), Proc. Natl. Acad. Sci. USA, 108, 11446-11451.
[Chen 2015] Chen, D.X.; Huang, J.; Liu, M.; Xu, Y.G.; Jiang, C. Design, synthesis, and evaluation of non-ATP-competitive small-molecule polo-like kinase 1 (Plk1) inhibitors (2015), Arch. Pharm., 348, 2-9.
[Shan 2015] Shan, H.M.; Wang, T.; Quan, J.M. Crystal structure of the polo-box domain of polo-like kinase 2 (2015), Biochem. Biophys. Res. Commun., 456, 780-784.
[Benada 2015] Benada, J.; Burdova, K.; Lidak, T.; von Morgen, P.; Macurek, L. Polo-like kinase 1 inhibits DNA damage response during mitosis (2015), Cell Cycle, 14, 219-231.
[Berg 2016] Berg, A.; Berg, T. Inhibitors of the polo-Box domain of polo-like kinase 1 (2016), ChemBioChem, 17, 650-656.
[Park 2015] Park, C.H.; Park, J.E.; Kim, T.S.; Kang, Y.H.; Soung, N.K.; Zhou, M.; Kim, N.H.; Bang, J.K.; Lee, K.S. Mammalian polo-like kinase 1 (Plk1) promotes proper chromosome segregation by phosphorylating and delocalizing the PBIP1-CENP-Q complex from kinetochores (2015), J. Biol. Chem., 290, 8569-8581.
[Xiao 2016] Xiao, D.; Yue, M.; Su, H.; Ren, P.; Jiang, J.; Li, F.; Hu, Y.; Du, H.; Liu, H.; Qing, G. Polo-like kinase-1 regulates Myc stabilization and activates a feedforward circuit promoting tumor cell survival (2016), Mol. Cell, 64, 493-506.
[Lera 2016] Lera, R.F.; Potts, G.K.; Suzuki, A.; Johnson, J.M.; Salmon, E.D.; Coon, J.J.; Burkard, M.E. Decoding Polo-like kinase 1 signaling along the kinetochore-centromere axis (2016), Nat. Chem. Biol., 12, 411-418.
[Ritter 2016] Ritter, A.; Friemel, A.; Kreis, N.N.; Louwen, F.; Yuan, J. Impact of Polo-like kinase 1 inhibitors on human adipose tissue-derived mesenchymal stem cells (2016), Oncotarget, 6, 6641-6655.
[Klebba 2015] Klebba, J.E.; Buster, D.W.; McLamarrah, T.A.; Rusan, N.M.; Rogers, G.C. Autoinhibition and relief mechanism for polo-like kinase 4 (2015), Proc. Natl. Acad. Sci. USA, 112, E657-E666.
[Wu 2016] Wu, J.; Ivanov, A.I.; Fisher, P.B.; Fu, Z. Polo-like kinase 1 induces epithelial-to-mesenchymal transition and promotes epithelial cell motility by activating CRAF/ERK signaling (2016), eLife, 5, e10734 .
[Chauhan 2019] Chauhan, S.; Samanta, S.; Sharma, N.; Thakur, J.K.; Dev, K.; Sourirajan, A. Saccharomyces cerevisiae polo-like kinase, Cdc5 exhibits ATP-dependent Mg2+-enhanced kinase activity in vitro (2019), Heliyon, 5, e03050 .
[Rodriguez-Nogales 2016] Rodriguez-Nogales, C.; Garbayo, E.; Martinez-Valbuena, I.; Sebastian, V.; Luquin, M.R.; Blanco-Prieto, M.J. Development and characterization of polo-like kinase 2 loaded nanoparticles - A novel strategy for (serine-129) phosphorylation of alpha-synuclein (2016), Int. J. Pharm., 514, 142-149 .
[Boese 2018] Boese, C.J.; Nye, J.; Buster, D.W.; McLamarrah, T.A.; Byrnes, A.E.; Slep, K.C.; Rusan, N.M.; Rogers, G.C. Asterless is a polo-like kinase 4 substrate that both activates and inhibits kinase activity depending on its phosphorylation state (2018), Mol. Biol. Cell, 29, 2874-2886 .
[Lee 2017] Lee, Y.; Lee, J.S.; Lee, K.J.; Turner, R.S.; Hoe, H.S.; Pak, D.T.S. Polo-like kinase 2 phosphorylation of amyloid precursor protein regulates activity-dependent amyloidogenic processing (2017), Neuropharmacology, 117, 387-400 .
[Pintard 2018] Pintard, L.; Archambault, V. A unified view of spatio-temporal control of mitotic entry Polo kinase as the key (2018), Open Biology, 8, 180114 .
[Olafsson 2020] Olafsson, G.; Thorpe, P.H. Polo kinase recruitment via the constitutive centromere-associated network at the kinetochore elevates centromeric RNA (2020), PLoS Genet., 16, e1008990 .